Relations of Homo sapiens ZGPAT in Comparative Toxicogenomics Database, through Pathway Commons
This database curates links between chemicals and genes. Its gene-to-gene pairs are inferred by rule, often only because both genes are linked to the same chemical, so the cited papers may not show a direct effect.

ZGPAT has its expression controlled by INS [PMID 28628672]; PPARA [PMID 19710929].
ZGPAT is affected by 2-methylcholine [PMID 21179406]; 3-isobutyl-1-methyl-7H-xanthine [PMID 28628672]; 4,4'-sulfonyldiphenol [PMID 28628672]; CGP 52608 [PMID 28238834]; FR900359 [PMID 37730182]; N(alpha)-methyl-L-tryptophan [PMID 31054353]; acrolein [PMID 32699268]; aflatoxin B1 [PMID 27153756]; alpha-pinene [PMID 32699268]; bortezomib [PMID 20977926]; caffeine [PMID 35688186]; copper(II) sulfate [PMID 19549813]; dexamethasone [PMID 28628672]; diazinon [PMID 22964155]; disodium selenite [PMID 18175754]; indometacin [PMID 28628672]; ozone [PMID 32699268, 35430440]; paracetamol [PMID 26690555]; perfluorohexanesulfonic acid [PMID 25812627]; perfluorononanoic acid [PMID 25812627]; perfluorooctane-1-sulfonic acid [PMID 25812627]; perfluorooctanoic acid [PMID 25812627]; pirinixic acid [PMID 19710929]; sodium arsenite [PMID 34032870]; sunitinib [PMID 31533062].
ZGPAT is affected by testosterone enanthate [PMID 17440010]; valproic acid [PMID 29154799]; volatile organic compound [PMID 32699268].
ZGPAT is in a complex with RORA.